CotB3, Cytochrome P450 (MITE MITE0000061; uniprot C9K1X6, genpept BAI44339.1)

Organism: Streptomyces melanosporofaciens
Cluster: cyclooctatin (MIBiG BGC0000677)
Cofactors: Heme, Fe

Reaction 1: hydroxylation. Hydroxylation of the substrate pentacycle
  CC(C)[C@@H]1CC[C@@]2(C)C[C@H]3[C@@H](C)CC[C@@H]3[C@](C)(O)CC=C12 => CC(C)[C@@H]1CC[C@@]2(C)C[C@@H]3[C@H]([C@@H](O)C[C@@H]3C)[C@](C)(O)CC=C12 [intermediate]
  reaction SMARTS: [#6:1]-[#6:2](\[#6@:4]1-[#6:21]2-[#6@@:7](-[#6:9]/[#6@@:10]3-[#6@@:15](-[#6@@:16](-[#6:19]-[#6:20]=2)(-[#8:18])/[#6:17])\[#6:14]-[#6:13]-[#6@@:11]-3/[#6:12])(\[#6:8])-[#6:6]-[#6:5]-1)-[#6:3]>>[#6:3]-[#6:2](\[#6@:4]1-[#6:21]2-[#6@@:7](-[#6:9]/[#6@:10]3-[#6@@:11](/[#6:12])-[#6:13]-[#6@:14](\[#8])-[#6@@:15]\3-[#6@@:16](-[#6:19]-[#6:20]=2)(-[#8:18])/[#6:17])(\[#6:8])-[#6:6]-[#6:5]-1)-[#6:1]
  Rhea 56820, EC 1.14.99.61
  evidence: Heterologous expression, Knock-out studies; doi:10.1016/j.chembiol.2009.06.007

References: doi:10.1016/j.chembiol.2009.06.007